Target: ABI1
Organism: Homo sapiens
Identifier: Q8IZP0
Protein name: Abl interactor 1

Regulation collected from pathway and interaction resources:
- ABL1 (Tyrosine-protein kinase ABL1) activates ABI1 [Adhesome, HINT, HPRD, IntAct, Lit-BM-17, PhosphoPoint, PhosphoSite, REACH, SIGNOR, SPIKE, Sparser, Wang, dbPTM, iPTMnet, phosphoELM; PMID 11163214, 11418237, 12591740, 12672821, 17101133, 18328268, 20598684, 21320496, 7590237, 9010225, 9593709, 8943360, 26428302, 20841568, 17145710, 17389395, 18083107, 19534553]
- MAPK1 (Mitogen-activated protein kinase 1) activates ABI1 [HPRD, PhosphoSite, SIGNOR, iPTMnet, phosphoELM; PMID 17855441, 19917258, 21419341, 21900237]
- BAIAP2 (BAR/IMD domain-containing adapter protein 2) activates ABI1 [HINT, IntAct, Wang; PMID 15289329, 33961781, 35271311]
- CDK1 (Cyclin-dependent kinase 1) inhibits ABI1 [PhosphoSite, REACH, SIGNOR, Sparser, iPTMnet; PMID 21900237, 23354023]
- CCNB1+CDK1 complex inhibits ABI1 [SIGNOR; PMID 21900237]
- DTNBP1 (Dysbindin) activates ABI1 [SIGNOR; PMID 20531346]
- MAPK3 (Mitogen-activated protein kinase 3) activates ABI1 [HPRD, PhosphoSite, SIGNOR, iPTMnet, phosphoELM; PMID 21419341]
- PAK2 (Serine/threonine-protein kinase PAK 2) acts on ABI1 [HPRD, PhosphoPoint; PMID 11956071]
- PIK3R1 (Phosphatidylinositol 3-kinase regulatory subunit alpha) activates ABI1 [Lit-BM-17, Wang; PMID 20598684]
- PTEN (Phosphatidylinositol 3,4,5-trisphosphate 3-phosphatase and dual-specificity protein phosphatase PTEN) inhibits ABI1 [SIGNOR; PMID 32673396]
- Signalling regulators without a cited paper, each acts on ABI1: CAMK2A [iPTMnet]
- Signalling regulators without a cited paper, each activates ABI1: EGF, EGFR, PIK3CA, PIK3CB, PIK3CD, PIK3R2, PIK3R3, RAC1 [Wang]
- FOXP3 (Forkhead box protein P3) regulates transcription of ABI1 [HTRIdb; PMID 20554955]
- Small molecules without a cited paper, each acts on ABI1: 24826799, 3062316, 5291, 644241 [CancerDrugsDB]
- Phosphorylation at Ser183 by MAPK1 [HPRD, PhosphoSite, SIGNOR; PMID 21419341]; MAPK3 [HPRD, PhosphoSite]
- Dephosphorylation at Tyr213 by PTEN [SIGNOR; PMID 32673396]
- Phosphorylation at Tyr213 by ABL1 [HPRD, PhosphoSite, REACH, SIGNOR, Sparser, dbPTM, phosphoELM; PMID 18328268, 21320496, 26428302, 17389395, 18083107, 19534553]
- Dephosphorylation at Ser216 by PTEN [SIGNOR; PMID 32673396]
- Phosphorylation at Ser216 by CDK1 [PhosphoSite, REACH, SIGNOR, Sparser; PMID 21900237, 23354023]; CCNB1 [SIGNOR; PMID 21900237]; MAPK1 [HPRD, PhosphoSite]; MAPK3 [HPRD, PhosphoSite]
- Phosphorylation at Ser222 by MAPK1 [SIGNOR; PMID 21419341]
- Phosphorylation at Ser225 by MAPK1 [HPRD, PhosphoSite, SIGNOR, phosphoELM; PMID 21419341]; MAPK3 [HPRD, PhosphoSite, SIGNOR, phosphoELM; PMID 21419341]
- Phosphorylation at Thr265 by MAPK1 [PhosphoSite]; MAPK3 [PhosphoSite]
- Phosphorylation at Ser267 by MAPK1 [PhosphoSite]; MAPK3 [PhosphoSite]
- Phosphorylation at Ser392 by MAPK1 [PhosphoSite]; MAPK3 [PhosphoSite]
- Phosphorylation at Thr394 by MAPK1 [PhosphoSite]; MAPK3 [PhosphoSite]
- Phosphorylation at Ser410 by MAPK1 [PhosphoSite]; MAPK3 [PhosphoSite]
- Binding partners, no direction known: ABI1 [HPRD, NetPath; PMID 12672821, 17395426]; ABI2 [HINT, HuRI; PMID 33961781]; ARHGEF6 [Adhesome, Wang; PMID 16940963]; BRK1 [HINT, Wang; PMID 26496610, 33961781]; CYFIP1 [HINT, IntAct, SPIKE; PMID 15048123, 26496610]; CYFIP2 [HPRD, SPIKE, Wang; PMID 15048123]; ENAH [Adhesome, HINT, HPRD, SPIKE, Wang; PMID 12672821, 17101133, 26496610, 16055720]; EPS8 [BioGRID, Cui2007, DOMINO, HPRD, LMPID, NetPath, SPIKE, Wang; PMID 11099046, 9010225, 1049958, 10499589, 12127568, 15289329, 10508163]; GAS7 [DOMINO, SPIKE; PMID 16055720]; HOMER3 [HINT, HuRI; PMID 33961781]; HSPA8 [HPRD, SPIKE; PMID 15048123]; NCF1 [HPRD, Lit-BM-17, SPIKE; PMID 12681507]; NCK1 [HINT, HPRD, IntAct, SPIKE; PMID 11418237, 33961781, 17145710]; NCK2 [Adhesome, HPRD, SPIKE, Wang; PMID 11557983, 26186194, 16713569]; NCKAP1 [HINT, HPRD, IntAct, Lit-BM-17, SPIKE, Wang; PMID 11418237, 15048123, 26496610, 33961781, 35271311, 16055720, 17145710]; NEB [HPRD, SPIKE; PMID 15048123]; NIN [HPRD, SPIKE; PMID 15048123]; PAK1 [Adhesome, Wang; PMID 11956071]; PTK2 [Adhesome, Wang; PMID 12771190]; PTK2B [Adhesome, Wang; PMID 12771190]; SH3KBP1 [Adhesome, Wang; PMID 10858458]; SOS1 [Adhesome, CancerCellMap, Cui2007, HPRD, SPIKE, Wang; PMID 10499589, 11003655]; SPTA1 [HPRD, Lit-BM-17, SPIKE; PMID 9593709, 17145710]; VASP [Adhesome, HPRD, HuRI; PMID 26186194, 16055720]; WASF1 [HINT, HPRD; PMID 26496610, 35271311, 15048123]; WASF2 [DOMINO, HINT, HPRD, IntAct, NetPath, SPIKE, Wang; PMID 15048123, 16155590, 17101133, 26496610, 35271311, 16055720, 15541654]

Intercellular roles and location: intracellular, intracellular intercellular related
NetPath pathways: Epidermal growth factor receptor (EGFR); T Cell Receptor (TCR)
SignaLink pathways: Receptor tyrosine kinase